Organism: Pseudomonas syringae pv. syringae (strain B728a)

Sub-pathway: S-adenosylmethioninamine from S-adenosyl-L-methionine
Step 1 of 1: S-adenosylmethionine decarboxylase proenzyme, gene speD (Psyr_4575), UniProt Q4ZML7, EC 4.1.1.50
  S-adenosyl-L-methionine + H(+) = S-adenosyl 3-(methylsulfanyl)propylamine + CO2 [RHEA:15981]
  Cofactors: pyruvate
  Function: Catalyzes the decarboxylation of S-adenosylmethionine to S-adenosylmethioninamine (dcAdoMet), the propylamine donor required for the synthesis of the polyamines spermine and spermidine from the diamine putrescine.
  Evidence for the pathway: by sequence model

Pathway: S-adenosylmethioninamine biosynthesis (amine and polyamine biosynthesis) in Pseudomonas syringae pv. syringae (strain B728a).
